ISG15 (ISG15 ubiquitin-like modifier)
Signalling relations curated in SPIKE. Organism: Homo sapiens.

Upstream: IRF3 activates (+) ISG15 by transcription regulation [Doyle 2002, PMID 12354379]
Upstream: NFkB activates (+) ISG15 by transcription regulation [Doyle 2002, PMID 12354379]
Upstream: STAT1 activates (+) ISG15 by transcription regulation [Murray 2007, PMID 17312100]
Downstream: ISG15 activates (+) JAK1 by ubiquitination [Shuai 2003, PMID 14668806]
Interacts with: ELF3 (Y2H) [PMID 17145710, 17353931]; PPM1B (IP) [PMID 16872604]; USP18 (IP) [PMID 16189514]; UBA7 (IP) [PMID 16189514]